MED15: pathway-derived functional interactions
Reactome functional interaction network. Organism: Homo sapiens.

MED15 acts on and is inhibited (-) by [activation, inhibition] TGFB1, TNF, WNT1, WNT10B.
MED15 inhibits (-) and is acted on by [activation, inhibition, same reaction] CEBPA.
MED15 is acted on by [expression control, same complex, shared input] EP300.
MED15 is acted on by [expression control, same reaction] CEBPB.
MED15 is acted on by [expression control] ELF1, ETS1, FOSL1, GABPA, GATA2, IRF1, JUN, SIN3A, SIX5, SPI1, SRF, STAT1, TAF1, ZNF263.
MED15 is functionally linked, without direction, to [same complex, same reaction, shared input] CREBBP, HELZ2, MED1, NCOA1, NCOA2, RXRA.
MED15 is functionally linked, without direction, to [same complex, shared input] CCNC, CDK8, FAM120B, MED10, MED12, MED13, MED14, MED16, MED17, MED23, MED24, MED25, MED26, MED4, MED6, MED7, MED8, NCOA3, PPARG, PPARGC1A, SMAD2, SMAD3, SMAD4, THRAP3.
MED15 is functionally linked, without direction, to [same complex] CDK19, MED11, MED13L, MED18, MED19, MED20, MED21, MED22, MED27, MED28, MED29, MED30, MED31, MED9.
MED15 is functionally linked, without direction, to [same reaction] CARM1, CCND3, CDK4, CHD9, EBF1, NCOA6, PPARA, SMARCD3, TBL1X, TBL1XR1, TGS1.
MED15 is functionally linked, without direction, to [shared input] FABP4, HDAC3, NCOR1, NCOR2.